EC 3.1.3.106: 2-lysophosphatidate phosphatase (BRENDA)

Zhao, Y.; Usatyuk, P.V.; Cummings, R.; Saatian, B.; He, D.; Watkins, T.; Morris, A.; Spannhake, E.W.; Brindley, D.; Natarajan, V. Lipid phosphate phosphatase-1 regulates the lysophosphatidic acid-induced calcium release, NF-kappaB activation and interleukin-8 secretion in human bronchial epithelial cells (2005), Biochem. J., 385, 493-502.
Organisms: Homo sapiens, Mus musculus
Natural substrates and products: lysophosphatidic acid + H2O -> monoacylglycerol + phosphate [Mus musculus, Homo sapiens]; LPP is involved in regulation of bioactive lipids acting in signalling pathways, overview, LPP-1 regulates the lysophosphatidic acid-induced calcium release, NF-kappaB activation and interleukin-8 secretion in epithelial cells [Mus musculus]; LPP is involved in regulation of bioactive lipids acting in signalling pathways, overview, LPP-1 regulates the lysophosphatidic acid-induced calcium release, NF-kappaB activation and interleukin-8 secretion in human bronchial epithelial cells [Homo sapiens]
Substrates and products: 1-oleoyl-2-lyso-sn-glycerol 3-phosphate + H2O -> 1-oleoyl-sn-glycerol + phosphate [Mus musculus, Homo sapiens]
Specific activity: recombinant activity of wild-type and mutant enzymes in transformed cells [Mus musculus, Homo sapiens]
Localisation: plasma membrane (outside surface, ecto-enzyme) [Mus musculus, Homo sapiens]
Source tissue: epithelial cell [Mus musculus]; HBEpC cell (primary bronchial epithelial cells) [Homo sapiens]; lung [Homo sapiens]
Variants: R217K (adenoviral construction of an inactive isozyme LPP-1 mutant) [Homo sapiens]; R217K (adenoviral construction of an isozyme LPP-1 mouse mutant showing partially attenuated LPA-induced interleukin-8 secretion without alteration of LPA-induced changes in intracellular Ca2+ concentration) [Mus musculus]
pH optimum: 7.5 (assay at) [Mus musculus, Homo sapiens]
Temperature optimum: 37 °C (assay at) [Mus musculus, Homo sapiens]
Cloning: expression of myc-tagged wild-type human and mouse LPP-1 isozyme or Myc-tagged human and mouse LPP-1 mutant R217K in primary bronchial epithelial cells [Homo sapiens]; expression of myc-tagged wild-type LPP-1 isozyme or Myc-tagged recombinant LPP-1 mutant R217K in human primary bronchial epithelial cells [Mus musculus]
Names used: lipid phosphate phosphatase [Mus musculus, Homo sapiens]; LPP [Mus musculus, Homo sapiens]

Reddy, V.S.; Rao, D.K.; Rajasekharan, R. Functional characterization of lysophosphatidic acid phosphatase from Arabidopsis thaliana (2010), Biochim. Biophys. Acta, 1801, 455-461.
Organisms: Arabidopsis thaliana
Natural substrates and products: lysophosphatidate + H2O -> monoacylglycerol + phosphate (best substrate)
Substrates and products: 1-lauroyl-2-lysophosphatidate + H2O -> 1-lauroyl-sn-glycerol + phosphate; 1-myristoyl-2-lysophosphatidate + H2O -> 1-myristoyl-sn-glycerol + phosphate; 1-oleoyl-2-lysophosphatidate + H2O -> oleic acid + sn-glycerol 3-phosphate; 1-palmitoyl-2-lysophosphatidate + H2O -> 1-palmitoyl-sn-glycerol + phosphate; 1-stearoyl-2-lysophosphatidate + H2O -> 1-stearoyl-sn-glycerol + phosphate; the purified recombinant enzyme does not hydrolyze sphingosine 1-phosphate, diacylglycerol diphosphate, glycerol-3-phosphate, lysophosphatidylcholine, lysophosphatidylethanolamine and phosphatidate
Metals and ions: cations like Mg2+, Mn2+, and Ca2+ have no effect on the enzyme activity
Activators (+): incubation with phospholipids or neutral lipids has no effect on the enzyme activity
Inhibitors (-): the enzyme activity is insensitive to non-specific phosphatase inhibitors such as sodium o-vanadate and sodium fluoride
Function: physiological function (lysophosphatidate phosphatase plays a significant role in supplying the phosphate during phosphate-deficient conditions)
Expression: up-regulated (lysophosphatidic acid phosphatase is highly expressed during phosphate starvation, cab leaf virus infection, and abiotic stresses (heat, syringolin, bamacia tabaci))
Source tissue: callus; leaf; root; seed; seedling; stem
Cloning: expressed in Escherichia coli BL21-DE3(pLysS) cells
Purification: Ni-NTA column chromatography
Names used: At3g03520; LPA phosphatase; lysophosphatidic acid phosphatase

Burgdorf, C.; Haensel, L.; Heidbreder, M.; Joehren, O.; Schuette, F.; Schunkert, H.; Kurz, T. Suppression of cardiac phosphatidate phosphohydrolase 1 activity and lipin mRNA expression in Zucker diabetic fatty rats and humans with type 2 diabetes mellitus (2009), Biochem. Biophys. Res. Commun., 390, 165-170.
Organisms: Homo sapiens, Rattus norvegicus
Substrates and products: 1-hexanoyl-2-[6-[(7-nitro-2-1,3-benzoxadiazol-4-yl)amino]hexanoyl]-sn-glycero-3-phosphate + H2O -> 1-hexanoyl-2-[6-[(7-nitro-2-1,3-benzoxadiazol-4-yl)amino]hexanoyl]-sn-glycerol + phosphate [Homo sapiens, Rattus norvegicus]
Activators (+): Insulin (insulin therapy increases both PAP1 activity and lipin mRNA expression in diabetic patients) [Homo sapiens]
Function: malfunction (suppression of cardiac PAP1 activity/lipin expression may contribute to metabolic dysfunction of the diabetic heart) [Homo sapiens, Rattus norvegicus]; physiological function (atrial tissue displays PAP1 activity that is 33% lower in those having type 2 diabetes mellitus than in non-diabetic controls) [Homo sapiens]; physiological function (compared to non-diabetic littermates, left ventricular PAP1 activity is 29% lower in 8-months-old Zucker diabetic fatty rats. Left ventricular PAP1 activities are 2.1fold (diabetic fatty rats) and 3.6fold (non-diabetic rats) higher than the respective atrial activities) [Rattus norvegicus]
Expression: down-regulated (atrial lipin-1 and lipin-3 mRNA expression in diabetic patients is 50% and 59% lower as in non-diabetic patients, respectively) [Homo sapiens]; PAP1 activity is highly related with cardiac lipin-1 and lipin-3 mRNA expression in Zucker diabetic fatty rats [Rattus norvegicus]; up-regulated (insulin therapy increases both PAP1 activity and lipin mRNA expression in diabetic patients) [Homo sapiens]; up-regulated (left ventricular lipin-1 and lipin-3 expression is 7- to 27fold higher than respective atrial mRNA expression n Zucker diabetic fatty rats) [Rattus norvegicus]
Source tissue: heart (presence of lipin-1 and lipin-3, lipin-2 is absent. Marked differences in cardiac distribution of PAP1) [Rattus norvegicus]; left ventricle [Rattus norvegicus]; atrial tissue [Homo sapiens]
Storage: -80°C [Homo sapiens, Rattus norvegicus]
Names used: lipin [Homo sapiens, Rattus norvegicus]; lipin-1 [Homo sapiens, Rattus norvegicus]; lipin-3 [Homo sapiens, Rattus norvegicus]; PAP1 [Homo sapiens, Rattus norvegicus]; phosphatidate phosphohydrolase 1 [Homo sapiens, Rattus norvegicus]

Samadi, N.; Bekele, R.; Capatos, D.; Venkatraman, G.; Sariahmetoglu, M.; Brindley, D.N. Regulation of lysophosphatidate signaling by autotaxin and lipid phosphate phosphatases with respect to tumor progression, angiogenesis, metastasis and chemo-resistance (2011), Biochimie, 93, 61-70.
Organisms: Mus musculus
Substrates and products: lysophosphatidate + H2O -> monoacylglycerol + phosphate
Function: physiological function (the low expression of lipid phosphate phosphatase in many tumor cells makes them hypersensitive to growth promoting and survival signals that are provided by lysophosphatidate, S1P, platelet-derived growth factor and epidermal growth factor. The intracellular actions of the enzyme controls cell migration, division, angiogenesis and chemoresistance. Increased LPP1 expression attenuates lysophosphatidate-induced migration of fibroblasts)
Expression: down-regulated (the expression of lipid phosphate phosphatases is decreased in many tumors)
Localisation: membrane (the active site of the enzyme is on the outer surface of plasma membranes, or the lumenal surface of internal membranes)
Names used: lipid phosphate phosphatase; LPP

Morisseau, C.; Schebb, N.H.; Dong, H.; Ulu, A.; Aronov, P.A.; Hammock, B.D. Role of soluble epoxide hydrolase phosphatase activity in the metabolism of lysophosphatidic acids (2012), Biochem. Biophys. Res. Commun., 419, 796-800.
Organisms: Homo sapiens
Protein: EPHX2 (P34913)
Substrates and products: 1-arachidonoyl-2-lyso-sn-glycerol 3-phosphate + H2O -> 1-arachidonoyl-sn-glycerol + phosphate; 1-myristoyl-sn-glycerol 3-phosphate + H2O -> 1-myristoylglycerol + phosphate; 1-oleoyl-2-lyso-sn-glycerol 3-phosphate + H2O -> 1-oleoyl-sn-glycerol + phosphate; 1-stearoyl-2-lyso-sn-glycerol 3-phosphate + H2O -> 1-stearoylglycerol + phosphate; attophos A + H2O -> ?
Inhibitors (-): 1-arachidonoyl-2-lyso-sn-glycerol 3-phosphate (32% inhibition); 1-myristoyl-2-lyso-sn-glycerol 3-phosphate (63% inhibition); 1-oleoyl-2-lyso-sn-glycerol 3-phosphate (24% inhibition); dodecyl phosphate (99% inhibition); geranyl diphosphate (30% inhibition); N-acetyl-ceramide-phosphate (30% inhibition)
KM: 0.0042 mM for 1-stearyl-2-lyso-sn-glycerol 3-phosphate (pH 7.0, 30°C); 0.0051 mM for 1-myristoyl-sn-glycerol 3-phosphate (pH 7.0, 30°C); 0.0069 mM for 1-oleoyl-2-lyso-sn-glycerol 3-phosphate (pH 7.0, 30°C); 0.013 mM for 1-arachidonoyl-2-lyso-sn-glycerol 3-phosphate (pH 7.0, 30°C)
kcat: 125 s-1 for 1-stearyl-2-lyso-sn-glycerol 3-phosphate (pH 7.0, 30°C); 177 s-1 for 1-oleoyl-2-lyso-sn-glycerol 3-phosphate (pH 7.0, 30°C); 250 s-1 for 1-arachidonoyl-2-lyso-sn-glycerol 3-phosphate (pH 7.0, 30°C); 354 s-1 for 1-myristoyl-sn-glycerol 3-phosphate (pH 7.0, 30°C)
kcat/KM: 20000 mM-1 s-1 for 1-arachidonoyl-2-lyso-sn-glycerol 3-phosphate (pH 7.0, 30°C); 25000 mM-1 s-1 for 1-oleoyl-2-lyso-sn-glycerol 3-phosphate (pH 7.0, 30°C); 33000 mM-1 s-1 for 1-stearyl-2-lyso-sn-glycerol 3-phosphate (pH 7.0, 30°C); 76000 mM-1 s-1 for 1-myristoyl-sn-glycerol 3-phosphate (pH 7.0, 30°C)
Function: physiological function (bifunctional enzyme displaying C-terminal epoxide hydrolase and N-terminal phosphatase activity. The phosphatase activity represents a 20-60% of lysophosphatidic acid cellular hydrolysis, especially in the cytosol)

Oguro, A.; Imaoka, S. Lysophosphatidic acids are new substrates for the phosphatase domain of soluble epoxide hydrolase (2012), J. Lipid Res., 53, 505-512.
Organisms: Homo sapiens
Substrates and products: 1-arachidonoyl-2-lyso-sn-glycerol 3-phosphate + H2O -> 1-arachidonoyl-sn-glycerol + phosphate; 1-oleoyl-2-lyso-sn-glycerol 3-phosphate + H2O -> 1-oleoyl-sn-glycerol + phosphate; 1-palmitoyl-2-lyso-sn-glycerol 3-phosphate + H2O -> 1-palmitoyl-sn-glycerol + phosphate; 1-stearoyl-2-lyso-sn-glycerol 3-phosphate + H2O -> 1-stearoyl-sn-glycerol + phosphate; no substrates: dipalmitoyl phosphatidic acid, distearoyl phosphatidic acid
Metals and ions: Mg2+ (in absence of Mg2+ activity towards 1-stearoyl-2-lyso-sn-glycerol 3-phosphate acid is significantly decreased)
Activators (+): Triton X-100 (about 60% stimulation, optimum activity at 0.02%)
Inhibitors (-): 1-palmitoyl-2-lyso-sn-glycerol 3-phosphate (40 microM, about 50% inhibition); lauric acid (40 microM, about 60% inhibition); lysophosphatidylcholine; not inhibitory: 1-palmitoyl-sn-glycerol, 1-hexadecanol; palmitic acid (40 microM, about 80% inhibition); stearic acid (about 20% inhibition)
KM: 0.003 mM for 1-palmitoyl-2-lyso-sn-glycerol 3-phosphate (pH 7.0, 37°C); 0.0059 mM for 1-arachidonoyl-2-lyso-sn-glycerol 3-phosphate (pH 7.0, 37°C); 0.0062 mM for 1-oleoyl-2-lyso-sn-glycerol 3-phosphate (pH 7.0, 37°C); 0.0064 mM for 1-stearoyl-2-lyso-sn-glycerol 3-phosphate (pH 7.0, 37°C)
Variants: D9A (mutant is inactive towards lysophosphatidic acids)

Hiroyama, M.; Takenawa, T. Purification and characterization of a lysophosphatidic acid-specific phosphatase (1998), Biochem. J., 336 ( Pt 2), 483-489 .
Organisms: Bos taurus
Protein: ACP6 (A6H757)
Natural substrates and products: 1-oleoyl-sn-glycerol 3-phosphate + H2O -> 1-oleoyl-sn-glycerol + phosphate
Substrates and products: no substrates: cardiolipin, tetraoleoylbisphosphatidic acid, ceramide 1-phosphate or sphingosine 1-phosphate. The enzyme shows a slight activity towards phosphatidic acid (dioleolyl) and p-nitrophenyl phosphate in the neutral pH range around 7.5 and in the acidic pH range around 5.5, respectively
Metals and ions: presence of Mg2+ is not required
Activators (+): CHAPS (activity is completely dependent on the presence of detergents such as Triton X-100, CHAPS, cholate and octyl-beta-glucoside); cholate (activity is completely dependent on the presence of detergents such as Triton X-100, CHAPS, cholate and octyl-beta-glucoside); octylgucoside (activity is completely dependent on the presence of detergents such as Triton X-100, CHAPS, cholate and octyl-beta-glucoside); Triton X-100 (activity is completely dependent on the presence of detergents such as Triton X-100, CHAPS, cholate and octyl-beta-glucoside)
Inhibitors (-): Ca2+ (5 mM, about 90% inhibition); EDTA (5 mM, about 50% inhibition); Mg2+ (5 mM, about 50% inhibition); Mn2+ (5 mM, about 90% inhibition); N-ethylmaleimide (2.5 mM, 50% inhibition); NaF (2.5 mM, 85% inhibition)
KM: 0.038 mM for 1-oleoyl-sn-glycerol 3-phosphate (pH 7.5, 37°C)
Specific activity: 1.1 µmol/min/mg (substrate oleoyl-sn-glycerol 3-phosphate, in Triton X-100 mixed micelles, pH 7.5, 37°C)
Localisation: cytosol
Source tissue: brain
Subunits: x * 44000, SDS-PAGE
pH optimum: 7.5
pH range: 6-8.5
Names used: Acp6

Hiroyama, M.; Takenawa, T. Isolation of a cDNA encoding human lysophosphatidic acid phosphatase that is involved in the regulation of mitochondrial lipid biosynthesis (1999), J. Biol. Chem., 274, 29172-29180 .
Organisms: Homo sapiens
Protein: ACP6 (Q9NPH0)
Substrates and products: 1-oleoyl-sn-glycerol 3-phosphate + H2O -> 1-oleoyl-sn-glycerol + phosphate; no substrate: phosphatidylglycerol phosphate
Localisation: mitochondrion
Variants: H52A (mutation in putative active site, loss of activity); a mutant with deletion of the putative signal peptide has no catalytic activity
Subunits: x * 45000, recombinant protein, SDS-PAGE
Cloning: expression in COS-7 cell
Names used: Acp6; LPAP; lysophosphatidic acid phosphatase

Reddy, V.S.; Singh, A.K.; Rajasekharan, R. The Saccharomyces cerevisiae PHM8 gene encodes a soluble magnesium-dependent lysophosphatidic acid phosphatase (2008), J. Biol. Chem., 283, 8846-8854 .
Organisms: Saccharomyces cerevisiae, Saccharomyces cerevisiae BY4741
Substrates and products: oleoyl-sn-glycerol-3-phosphate + H2O -> oleoyl-sn-glycerol + phosphate [Saccharomyces cerevisiae, Saccharomyces cerevisiae BY4741]
Metals and ions: Co2+ (76% of the activity with Mg2+) [Saccharomyces cerevisiae]; Mg2+ (required, maximum activity at 2 mM) [Saccharomyces cerevisiae]; Mn2+ (48% of the activity with Mg2+) [Saccharomyces cerevisiae]
Inhibitors (-): EDTA (complete inhibition) [Saccharomyces cerevisiae]
KM: 0.034 mM for oleoyl-sn-glycerol-3-phosphate (pH 6.5, 30°C) [Saccharomyces cerevisiae]
Function: physiological function (a gene deletion mutant shows decreased lysophosphatidic acid-hydrolyzing activity under phosphate-limiting conditions. Overexpression of PHM8 in yeast results in an increase in the lysophosphatidic acid phosphatase activity in vivo) [Saccharomyces cerevisiae]
Expression: up-regulated (expression is upregulated in response to phosphate-starving conditions) [Saccharomyces cerevisiae]
Localisation: soluble [Saccharomyces cerevisiae]
Variants: D58E (inactive) [Saccharomyces cerevisiae]; D58N (inactive) [Saccharomyces cerevisiae]; D60E (33.5% of wild-type activity) [Saccharomyces cerevisiae]; D60N (inactive) [Saccharomyces cerevisiae]
pH optimum: 6.5 [Saccharomyces cerevisiae]
Cloning: expression in Escherichia coli [Saccharomyces cerevisiae]
Names used: Phm8 [Saccharomyces cerevisiae]

Shekar, S.; Tumaney, A.W.; Rao, T.J.; Rajasekharan, R. Isolation of lysophosphatidic acid phosphatase from developing peanut cotyledons (2002), Plant Physiol., 128, 988-996 .
Organisms: Arachis hypogaea
Natural substrates and products: oleoyl-sn-glycerol 3-phosphate + H2O -> oleoyl-sn-glycerol + phosphate; palmitoyl-sn-glycerol 3-phosphate + H2O -> palmitoyl-sn-glycerol + phosphate; stearoyl-sn-glycerol 3-phosphate + H2O -> stearoyl-sn-glycerol + phosphate
Substrates and products: the enzyme is specific to lysophosphatidic acid and does not utilize any other substrate such as glycerol-3-phosphate, phosphatidic acid, or p-nitrophenylphosphate
Metals and ions: Ca2+ (8 mM, 40-50% inhibition); Mn2+ (8 mM, 40-50% inhibition); Zn2+ (8 mM, 40-50% inhibition)
Activators (+): octylglucoside (10 mM, 2fold incraese in activity); Triton X-100 (10 mM, 2fold incraese in activity)
Inhibitors (-): CHAPS (2 mM, 50% decrease in activity); deoxycholate (2 mM, 50% decrease in activity)
KM: 0.0286 mM for oleoyl-sn-glycerol 3-phosphate (pH 7.0, 30°C, presence of Triton X-100); 0.0393 mM for stearoyl-sn-glycerol 3-phosphate (pH 7.0, 30°C, presence of Triton X-100); 0.0479 mM for palmitoyl-sn-glycerol 3-phosphate (pH 7.0, 30°C, presence of Triton X-100)
Specific activity: 858 µmol/min/mg (substrate oleoyl-sn-glycerol 3-phosphate, pH 7.0, 30°C, presence of Triton X-100)
Localisation: soluble
Source tissue: cotyledon; leaf; seed (immature seed)
Subunits: monomer (1 * 39000, SDS-PAGE)
Molecular weight: 39000 Da (gel filtration)
pH optimum: 7
Purification: partial
Names used: LPA phosphatase; lysophosphatidic acid phosphatase

Li, J.; Dong, Y.; Lue, X.; Wang, L.; Peng, W.; Zhang, X.C.; Rao, Z. Crystal structures and biochemical studies of human lysophosphatidic acid phosphatase type 6 (2013), Protein Cell, 4, 548-561 .
Organisms: Homo sapiens
Protein: ACP6 (Q9NPH0)
Natural substrates and products: no substrate: glycerol 3-phosphate. Activity increases with the length of acyl chain to a peak value on 14:0-lysophosphatidic acid. Activity gradually decreases, when the substrate length is increased above the optimal 14:0-lysophosphatidic acid; myristoyl-sn-glycerol3-phosphate + H2O -> myristoyl-sn-glycerol + phosphate (best substrate); oleoyl-sn-glycerol 3-phosphate + H2O -> oleoyl-sn-glycerol + phosphate (about 2fold the activity of stearoyl-sn-glycerol 3-phosphate); palmitoyl-sn-glycerol 3-phosphate + H2O -> palmitoyl-sn-glycerol + phosphate; stearoyl-sn-glycerol-3-phosphate + H2O -> stearoyl-sn-glycerol + phosphate
Variants: L289W (about 50% of wild-type activity with substrate myristoyl-sn-glycerol 3-phosphate); S285W (about 50% of wild-type activity with substrate myristoyl-sn-glycerol 3-phosphate)
Crystal structure: structures in complex with malonate, L-(+)-tartrate and tris
Names used: Acp6; lysophosphatidic acid phosphatase type 6

Chryplewicz, A.; Tienda, S.M.; Nahotko, D.A.; Peters, P.N.; Lengyel, E.; Eckert, M.A. Mutant p53 regulates LPA signaling through lysophosphatidic acid phosphatase type 6 (2019), Sci. Rep., 9, 5195 .
Organisms: Homo sapiens
Protein: ACP6 (Q9NPH0)
Function: physiological function (gain-of-function mutations in TP53 downregulate the lysophosphatidic acid phosphatase type 6 (ACP6), leading to upregulation of focal adhesion signaling in an lysophosphatidic acid-dependent manner. Highly expressed in normal fallopian tube epithelium, ACP6 expression is significantly reduced in ovarian cancer tumors and early in situ lesions)
Source tissue: epithelium (fallopian tube epithelium)
Application: medicine (highly expressed in normal fallopian tube epithelium, ACP6 expression is significantly reduced in ovarian cancer tumors and early in situ lesions. Downregulation of ACP6 in ovarian cancer cells is necessary and sufficient to support high-grade serous ovarian cancer proliferation, adhesion, migration, and invasion)